7,8-dihydroneopterin triphosphate biosynthesis in Salmonella typhimurium (strain LT2 / SGSC1412 / ATCC 700720)

Class: Cofactor biosynthesis

Sub-pathway: 7,8-dihydroneopterin triphosphate from GTP
Step 1 of 1: GTP cyclohydrolase 1, gene folE (STM2193), UniProt P64209, EC 3.5.4.16
  GTP + H2O = 7,8-dihydroneopterin 3'-triphosphate + formate + H(+) [RHEA:17473]
  Regulation: Allosteric enzyme. Activity is modulated by K(+), divalent cations, UTP, and tetrahydrobiopterin. Tetrahydrobiopterin is an inhibitor of this enzyme (By similarity).
  Evidence for the pathway: by sequence model
